Lipid signaling in cancer
Lipid metabolism in sickness and in health: emerging regulators of lipotoxicity. Haejin Yoon, et al. Mol Cell. ;81(18):3708-3730. PMC8620413, F4

Lipid metabolism directly affects cancer signaling. AKT phosphorylation, the major cancer signaling pathway, activates de novo lipid biosynthesis through ACLY. This phosphorylation cascade coordinates with PA, amino acids, mTOR signaling to boost tumorigenesis, and increase SREBP transcription, resulting in fatty acid synthesis. Phospholipids and TAGs from de novo lipid biosynthesis activate proliferation and rewire membrane lipid composition by increasing saturated phospholipids. Fatty acid uptake into the nucleus directly activates cancer metastasis by nuclear receptor and the transcription factor PPAR. PUFAs induce ROS-dependent ferroptosis. Different lipid signaling employs different adaptive responses in cancer -- either survival or death. ACC2, acetyl-CoA carboxylase 2; ACLY, ATP-citrate lyase; ACSL3, acyl-CoA synthetase long-chain family member 3/4; AKT, RAC-alpha serine/threonine-protein kinase; AMPK, AMP-activated protein kinase; DAG, Diacylglycerol; DGAT1, diacylglycerol O-acyltransferase 1; FAs fatty acids; FABP5, fatty-acid binding proteins 5; FASN, fatty acid synthase; LPC, Lysophosphatidylcholine; RTK, Receptor tyrosine kinase.

Candidate Homo sapiens genes, from OCR of the figure and alias matching: EGFR, LPCAT1, AKT1, TSC1, MTOR, FASN, ACLY, PDK1, PTEN, FABP5, FAS, DGAT1, ACSL3, CD36
Candidate Mus musculus genes, from OCR of the figure and alias matching: Egfr, Tag, Lpcat1, Akt1, Tsc1, Mtor, Fasn, Acly, Pdk1, Pten, oh, Fabp5, Fas, Dgat1, Acsl3, Cd36
